Mefenamic Acid
organism not stated, Comparative Toxicogenomics Database, MeSH D008528

Mefenamic Acid results in decreased activity of protein:
- HDC (PMID 6442285)
